coumarin biosynthesis (via 2-coumarate)

Organisms with evidence: Arabidopsis thaliana, Melilotus albus
Source: PlantCyc 17.0

Identifier: PWY-5176
Pathway class: Coumarins Biosynthesis
References: PMID 15579073, 16472213, 15579072, 4153528, 13917373, 16661155, 14458750, 13753452, 5921806, 16656000, 5836500, 16662108, 13673026

Summary:
ARACYC The presence of this pathway in Arabidopsis has been inferred based on the observation of o- and p-coumarate in Arabidopsis metabolite profilies (Sumner, personal communication). METACYC General background: A widespread group of phenolics in plants termed coumarins constitute lactones of phenylpropanoids with a 2H-benzopyran-2-one nucleus. At least 1000 natural occurring coumarins, among them about 300 simple coumarins have been found in many families of higher plants with an especially high number of structural variations encountered in the Apiaceae. The biosynthesis of the simplest member described in this pathway, i.e. coumarin represents both the specific compound and serves as an eponym of the entire compound class. Coumarin belongs to the most common coumarins in plants. The numerous pharmacological and physiological effects of coumarin and its more complex derivatives such as the furanocoumarins and prenylated coumarins have drawn significant interest of researchers across different scientific areas. Coumarins are known to exhibit anti-inflammatory as well as antioxidant activities and often serve as model compounds for synthetic drugs [PMID 15579073] [PMID 16472213]. Moreover, extensive research into their pharmacological and therapeutic properties for many years has resulted in the acknowledgment of their therapeutic role in the treatment of cancer [PMID 15579072]. About the pathway: In contrast to most of the coumarins, which are biosynthesized through 4-coumaric acid and umbelliferone, the formation of coumarin occurs via 2-coumaric acid [PMID 4153528]. In general phenylalanine and trans-cinnamic acid are considered the precursor for the coumarin biosynthesis but Stoker [PMID 13917373] also reported the formation of coumarin from cis-cinnamic acid. Although free coumarin is found in small amounts in plants their β-glucoside(s) is the predominant accumulating compound. The corresponding glucosyltransferase has been partially purified from and characterized in Melilotus alba [PMID 16661155]. Interestingly, the formed trans-2-coumarate β-D-glucoside was not accepted as substrate for the subsequent β-glucosidase reaction. The enzyme only catalyzed the cis-isomer, i.e. coumarinic acid β-D-glucoside (also referred to as bound coumarin - [PMID 14458750]) forming coumarinate [PMID 13753452]. The way the isomerization occurs is not entirely resolved. While there is strong evidence that the trans-cis isomerization occurs spontaneously by means of UV-light [PMID 5921806] [PMID 16656000] the existence of a light-induced isomerase enzyme system has not been ruled out. Stoker [PMID 5836500] presented evidence for the involvement of an isomerase system in this process and found that plants kept in daylight or in the dark did not significantly differ with regard to the amount of coumarin. The last step of the pathway is the spontaneous lactonization of coumarinate forming coumarin. The typical 'hay' smell of coumarin is only found when plants are wounded. It has been established that the glucosylated coumarins accumulate in the vacuole while the β-glucosidase is located to the extraplasmatic space [PMID 16662108]. Hence, the physical contact of the enzyme and its substrate (coumarin glucosides) only occurs after the breakup of the cell and its organelles. Coumarin itself is not a dead end product but is rather readily further metabolized [PMID 13673026].

Reaction steps:
1. H+ + trans-cinnamate + dioxygen + NADPH => H2O + NADP+ + trans-2-coumarate (EC 1.14.13.14; TRANS-CINNAMATE-2-MONOOXYGENASE-RXN)
   enzyme: cinnamate 2-hydroxylase [Melilotus albus], gene not recorded; activated by β-D-glucose 6-phosphate
2. UDP-α-D-glucose + trans-2-coumarate => H+ + trans-β-D-glucosyl-2-hydroxycinnamate + UDP (EC 2.4.1.114; 2.4.1.114-RXN)
   enzyme: o-coumarate glucosyltransferase [Nicotiana tabacum], encoded by TOGT1; evidence: PMID 9824316. Note: Togt1 (tobacco glucosyltransferase 1) is a member of group D of the glycosyltransferase. Members of this group have been shown to act on a wide variety of substrates. Based on in vitro assays, the Togt1 protein can act upon a number of phenylpropanoids and it has a low level of activity against some benzoic compounds, such as salicylate. One of the highest levels of Togt1 activity is observed with scopoletin, a compound with antimicrobial properties. Scopoletin levels increase in tomato during a hypersensitive response (HR) reaction to TMV (tobacco mosaic virus), however, in planta its glycoside, scopolin accumulates. Given the potential role of this enzyme in defense and the hypersensitive response, it is not surprising the Togt1 is induced by a fungal elicitor, the defense hormone salicylic acid, and during TMV-stimulated HR. Moreover, over-expression of Togt1 in tobacco leads to increased scopolin-glucosyltransferase activity and an accelerated cell death in a hypersensitive response to TMV. For the compounds tested using a GST:TOGT1 fusion expressed in E.coli, the relative activities of TOGT1 using various substrates are roughly: scopoletin (100%), esculetin (110%), umbelliferone (40%), benzoate, salicylate, and 3-hydroxybenzoate (less than 10% each), 4-hydroxybenzoate (58%), trans-cinnamate (45%), 4-coumarate (60%), trans-caffeate (60%), ferulate (20%), 2-coumarate (58%), coniferyl alcohol (25%), and trans-5-O-caffeoyl-D-quinate (barely detectable).
   enzyme: 2-coumarate O-β-glucosyltransferase [Melilotus albus], gene not recorded; inhibited by Cu2+, Zn2+
   enzyme: 2-coumarate O-beta-glucosyltransferase [Lotus japonicus], encoded by LjContig00222g0010297, Lj4g0011175, Lj4g0025345, Lj1g0007161, Lj3g0000963, Lj4g0004361, Lj4g0020319, Lj4g0023686, Lj6g0025855, Lj6g0022690, Lj4g0000540, Lj1g0021979
   enzyme: Glyma.02G105300 [Glycine max], encoded by Glyma.02G105300
   enzyme: Glyma.02G104800 [Glycine max], encoded by Glyma.02G104800
   enzyme: Glyma.02G105100 [Glycine max], encoded by Glyma.02G105100
   enzyme: Glyma.17G019400 [Glycine max], encoded by Glyma.17G019400
   enzyme: Glyma.17G019600 [Glycine max], encoded by Glyma.17G019600
   enzyme: Glyma.02G104900 [Glycine max], encoded by Glyma.02G104900
   enzyme: Glyma.17G019500 [Glycine max], encoded by Glyma.17G019500
   enzyme: Glyma.16G033700 [Glycine max], encoded by Glyma.16G033700
   enzyme: Glyma.07G254900 [Glycine max], encoded by Glyma.07G254900
   enzyme: Glyma.02G104700 [Glycine max], encoded by Glyma.02G104700
   enzyme: Glyma.07G254800 [Glycine max], encoded by Glyma.07G254800
3. trans-β-D-glucosyl-2-hydroxycinnamate => cis-β-D-glucosyl-2-hydroxycinnamate (EC 5.2.1; RXN-8035)
   enzyme: 2-coumarate β-D-glucoside isomerase [Melilotus albus], gene not recorded
4. cis-β-D-glucosyl-2-hydroxycinnamate + H2O => cis-2-coumarate + D-glucopyranose (EC 3.2.1.21; RXN-8036)
   enzyme: β-glucosidase [Arabidopsis thaliana], encoded by AT1G61820
   enzyme: coumarinic acid glucoside β-glucosidase [Melilotus albus], gene not recorded; inhibited by Hg2+
5. H+ + cis-2-coumarate => coumarin + H2O (RXN-8037; spontaneous)

Genes (25): TOGT1, LjContig00222g0010297, Glyma.02G105300, Lj4g0011175, Lj4g0025345, Lj1g0007161, Lj3g0000963, Glyma.02G104800, Glyma.02G105100, Lj4g0004361, Lj4g0020319, Glyma.17G019400, Glyma.17G019600, Glyma.02G104900, Lj4g0023686, Lj6g0025855, Glyma.17G019500, Glyma.16G033700, Lj6g0022690, Glyma.07G254900, Glyma.02G104700, Lj4g0000540, Glyma.07G254800, Lj1g0021979, AT1G61820
